DEFA6
Organism: Homo sapiens

Complexes listed under this subunit:
DEFA6 x4 [PDB; PDB:1zmq, PDB:3qte]